Cyp39a1 (MGI:MGI:1927096)
Organism: Mus musculus
Type: Gene Ontology causal activity model

Annotated activities:
- Cyp39a1 acts causally upstream of or within cholesterol catabolic process [direct assay: PMID 10748047]
- Cyp39a1 has steroid 7-alpha-hydroxylase activity [direct assay: PMID 10748047]